N-(1-methyl-5-indolyl)-N'-(3-methyl-5-isothiazolyl)urea
Mus musculus, Comparative Toxicogenomics Database, MeSH C092756

Interactions in context:
- N-(1-methyl-5-indolyl)-N'-(3-methyl-5-isothiazolyl)urea inhibits the reaction [Fluoxetine results in increased expression of FOS mRNA] (PMID 18758753)
- N-(1-methyl-5-indolyl)-N'-(3-methyl-5-isothiazolyl)urea inhibits the reaction [Fluoxetine results in increased expression of FOSB mRNA] (PMID 18758753)
- N-(1-methyl-5-indolyl)-N'-(3-methyl-5-isothiazolyl)urea promotes the reaction [[Fluoxetine results in increased activity of HTR2B protein] which results in increased phosphorylation of MAPK1 protein] (PMID 18758753)
- N-(1-methyl-5-indolyl)-N'-(3-methyl-5-isothiazolyl)urea promotes the reaction [[Fluoxetine results in increased activity of HTR2B protein] which results in increased phosphorylation of MAPK3 protein] (PMID 18758753)
- N-(1-methyl-5-indolyl)-N'-(3-methyl-5-isothiazolyl)urea inhibits the reaction [Fluoxetine results in increased expression of PLA2G4A mRNA] (PMID 19662385)
- N-(1-methyl-5-indolyl)-N'-(3-methyl-5-isothiazolyl)urea inhibits the reaction [Fluoxetine results in increased expression of PLA2G4A protein] (PMID 19662385)

Effects on cell and tissue processes:
- N-(1-methyl-5-indolyl)-N'-(3-methyl-5-isothiazolyl)urea results in increased positive regulation of retinoic acid receptor signaling pathway, in Embryo, Mammalian, Fibroblasts, Cell Line (PMID 26820057)
